PIGL (Homo sapiens): relations recorded in HumanCyc
Pathway Commons derived these pairs by rule from the database's reactions. Any PMIDs belong to those reactions, and may not test the pair.

PIGL catalyses a step that follows the step catalysed by PIGA [PMID 7680492, 8193350, 8407896, 8806613, 8900170, 9325057 and 11 more]; PIGC [PMID 7680492, 8193350, 8407896, 8806613, 8900170, 9325057 and 11 more]; PIGH [PMID 7680492, 8193350, 8407896, 8806613, 8900170, 9325057 and 11 more]; PIGP [PMID 7680492, 8193350, 8407896, 8806613, 8900170, 9325057 and 11 more]; PIGQ [PMID 7680492, 8193350, 8407896, 8806613, 8900170, 9325057 and 11 more]; PIGY [PMID 8900170, 9463366, 10089216, 10944123, 14742432, 16162815].
PIGL catalyses a step that precedes the step catalysed by ACSS1; ACSS2 [PMID 10085243, 10089216, 10843999, 12623130, 14742432]; ACSS3; GPLD1.
PIGL controls consumption of 6-(N-acetyl-alpha-D-glucosaminyl)-1-phosphatidyl-1D-myo-inositol.
PIGL controls production of 6-(alpha-D-glucosaminyl)-1-phosphatidyl-1D-myo-inositol zwitterion [PMID 10089216, 14742432]; acetate [PMID 10085243, 14742432].